Pathway figure: NOTCH signaling and graft-versus-host disease
Paper: NOTCH and Graft-Versus-Host Disease. Mauro Di Ianni, et al. Front Immunol. 2018;9:1825. PMC6096230, F1
Text mining of the figure suggests these Homo sapiens genes: JAG2, JAG1, NOTCH1, CD4, HES1

Caption: NOTCH signaling and graft-versus-host disease (GvHD). The effects of NOTCH signaling during GvHD are dependent on NOTCH1/2 receptors in T cells and Dll1/4 ligands in the recipient, with dominant roles for NOTCH1 and Dll4. Inhibition of canonical NOTCH signaling by γ-secretase inhibitor (GSI)-inhibitor, anti Dll1–4 antibodies, bepridil, and regulatory T cells (Tregs) markedly decreased GVHD (–). Tregs inhibit the NOTCH/NOTCH ligand interactions. They act through the CD39/adenosine axis to inhibit the NOTCH pathway which, in turn, regulates T cell proliferation and consequently inhibits GvHD. Blocking CD39/adenosine axis reverts NOTCH inhibition and favors GvHD onset ().
